# Probable glutathione peroxidase 8 (gene GPX8, UniProt Q8TED1, HMDBP11754, locus 5q11.2); also called GPx-8, GSHPx-8

Organism: Homo sapiens
EC: 5.3.4.1

## Associated metabolites
Glutathione; Hydrogen peroxide; Oxidized glutathione; Water

## Gene Ontology
Biological process: response to oxidative stress
Cellular component: integral to membrane
Molecular function: glutathione peroxidase activity